iECD_1391: Extracellular exchange
Organism: Escherichia coli BL21(DE3)
384 reactions.

Boundary reactions, extracellular space, leaves the system: 2-Dehydro-3-deoxy-D-gluconate; 3 CMP; 3-hydroxycinnamic acid; 3,4-Dihydroxyphenylacetaldehyde; 3 AMP; Guanosine 3 phosphate; Meso-2,6-Diaminoheptanedioate; Dodecanoate (n-C12:0); 3-Hydroxypropanoate; 3-(3-hydroxy-phenyl)propionate; 3 UMP; 4-Aminobutanoate; 4-Hydroxyphenylacetaldehyde; 5-Dehydro-D-gluconate; 5-Methylthio-D-ribose; L-alanine-D-glutamate; DGMP; L-alanine-D-glutamate-meso-2,6-diaminoheptanedioate; (R)-Propane-1,2-diol; (S)-Propane-1,2-diol; L-alanine-D-glutamate-meso-2,6-diaminoheptanedioate-D-alanine; L-alanine-L-glutamate; 1,4-alpha-D-glucan; Deoxyguanosine; 1,5-Diaminopentane; 2',3'-Cyclic AMP; 2',3'-Cyclic CMP; 2',3'-Cyclic GMP; 2',3'-Cyclic UMP; 2,3-diaminopropionate; Acetate; Acetoacetate; Acetaldehyde; N-Acetyl-D-galactosamine; N-Acetyl-D-galactosamine 1-phosphate; N-Acetyl-D-glucosamine; N-Acetyl-D-glucosamine 1-phosphate; N-Acetyl-D-mannosamine; N-Acetylmuramate; N-Acetylneuraminate; 4-Amino-4-deoxy-L-arabinose modified core oligosaccharide lipid A; O-Acetyl-L-serine; Adenine; Adenosine; Hydrogen peroxide; Hydrogen sulfide; Hepta-acylated core oligosaccharide lipid A (E. coli); Hepta-acylated KDO(2)-lipid (A); Hexadecanoate (n-C16:0); Hexadecenoate (n-C16:1); Adenosylcobalamin; Silver; Agmatine; Mercury charged 2; Dihydroxyacetone; L-Histidine; L-Homoserine; Hexanoate (n-C6:0); 2-Oxoglutarate; Beta-Alanine; D-Alanine; L-Alanine; D-Alanyl-D-alanine; D-Allose; Allantoin; AMP; Hypoxanthine; N-Acetyl-D-glucosamine(anhydrous)N-Acetylmuramic acid; DIMP C10H12N4O7P; L-Arabinose; Arbutin; L-Idonate; L-Isoleucine; Deoxyinosine; IMP; Indole; Aerobactin minus Fe3; Aerobactin; Dimethyl sulfide; L-Arginine; L-Ascorbate; Myo-Inositol; Inosine; Isethionic acid; L-Asparagine; Arsenite; Dimethyl sulfoxide; L-Aspartate; Biotin; Butyrate (n-C4:0); KDO(2)-lipid IV(A); D-Lactate; L-Lactate; Lactose; Butanesulfonate; Dopamine; Cobinamide; Cadmium; Cys Gly; Choline; L-Leucine; KDO(2)-lipid (A); Cold adapted KDO(2)-lipid (A); Lipoate; L-Lysine; L-Lyxose; D-Malate; L-Malate; Maltose; Maltohexaose; Maltopentaose; Maltotriose; N,N'-diacetylchitobiose; Citrate; Chloramphenicol; CMP; Core oligosaccharide lipid A; Core oligosaccharide lipid A diphosphate; Coprogen; Maltotetraose; D-Mannose; D-Mannose 6-phosphate; 2(alpha-D-Mannosyl)-D-glycerate; Melibiose; Methanol; Coprogen unloaded (no Fe(III)); L-Carnitine; D-Methionine; D-Carnitine; Doxorubicin; Cytosine; Cu+; Hydrogen cyanide; Cyanate; D-Cysteine; L-Methionine; L-methionine-R-sulfoxide; L-Methionine Sulfoxide; Minocycline; Myo-Inositol hexakisphosphate; S-Methyl-L-methionine; D-Mannitol; L-Cysteine; Cytidine; Deoxyadenosine; DAMP; Decanoate (n-C10:0); Methanesulfonate; DTMP; Nitrous oxide.
Boundary reactions, extracellular space, leaves the system: Nicotinate; DCMP; Deoxycytidine; DUMP; NMN; Phosphonate; L-Proline; Nitric oxide; Deoxyuridine; Nitrite; Nitrate; L-Prolinylglycine; Psicoselysine; O-Phospho-L-serine; Putrescine; Pyridoxamine; Novobiocin; (O16 antigen)x4 core oligosaccharide lipid A; Superoxide anion; Octadecanoate (n-C18:0); Octadecenoate (n-C18:1); Pyridoxal; Pyridoxine; Octanoate (n-C8:0); Pyruvate; Ornithine; (enterobacterial common antigen)x4 core oligosaccharide lipid A; Orotate; Phenylacetaldehyde; Phenethylamine; Quinate; Alpha-D-Ribose 5-phosphate; Rifampin; D-Ribose; L-Phenylalanine; L-Rhamnose; Protoheme; Phosphoethanolamine KDO(2)-lipid (A); D-Sorbitol; (R)-Pantothenate; D-Serine; Propionate (n-C3:0); Enterochelin; Propanal; L-Serine; Shikimate; Phenylpropanoate; Sulfur dioxide; Sulfite; Spermidine; Ethanolamine; Succinate; Sucrose; Ethanesulfonate; Sulfoacetate; D-tartrate; L-tartrate; Taurine; Ethanol; Thiocyanate; Thiamin; D-Fructose 6-phosphate; L-Threonine; L-Threonine O-3-phosphate; Thymine; Formaldehyde; Thymidine; Trimethylamine; Trimethylamine N-oxide; Trehalose; L-Tryptophan; Thiosulfate; Tetradecanoate (n-C14:0); Tetradecenoate (n-C14:1); Tetracycline; Tyramine; L-Tyrosine; Phosphotyrosine; Fe(III)dicitrate; UDP-N-acetyl-D-glucosamine; UDP-N-acetyl-D-galactosamine; UDPglucose; Ferric 2,3-dihydroxybenzoylserine; UDPgalactose; UDP-D-glucuronate; UMP; Uracil; Urea; Uridine; L-Valine; Xanthine; Xanthosine 5'-phosphate; Xanthosine; Fe(III)hydroxamate; D-Xylose; L-Xylulose; Fe(III)hydoxamate, unloaded; Ferrichrome; Ferrichrome minus Fe(III); Fe-enterobactin; Generic ferrioxamine-Fe-III; Ferroxamine minus Fe(3); Formate; D-Fructose; Fructoselysine; D-Fructuronate; L-Fucose; Fumarate; Fusidic acid; D-Glucose 1-phosphate; Sn-Glycero-3-phosphocholine; Sn-Glycero-3-phosphoethanolamine; Glycerophosphoglycerol; Sn-Glycero-3-phospho-1-inositol; Glycerophosphoserine; D-Glucose 6-phosphate; D-Galactose; Beta D-Galactose; Alpha-D-Galactose 1-phosphate; D-Galactarate; D-Galactonate; L-Galactonate; Galactitol; D-Galacturonate; D-Glucosamine; D-Glucosamine 6-phosphate; Gamma-butyrobetaine; GDP; D-Gluconate; D-Glucarate; D-Glucuronate; D-Glucuronate 1-phosphate; L-Glutamine; L-Glutamate; Glycine; D-Glyceraldehyde; Glycine betaine; Glycerol; (R)-Glycerate; Glycerol 2-phosphate; Glycerol 3-phosphate; Glycolate; GMP; Guanosine; Oxidized glutathione; Reduced glutathione; GTP; Guanine; Hydrogen; N Ribosylnicotinamide.
Boundary reactions, extracellular space, leaves the system: 2-3-dihydroxybenzoylserine trimer; Tetrathionate; Salmochelin-S4; Aminoimidazole-riboside; 1-deoxy-D-xylulose; 3-Phospho-D-glycerate; Ferrioxamine-G-fe; Oxaloacetate; Salmochelin-S2-Fe-III; L Cystine; 2-3-dihydroxybenzoylserine trimer-Fe-III; Undecaprenyl diphosphate galactose-rhamnose-mannose-abequose; Deoxyribose; D-Tagatose; Salmochelin-S4-Fe-III; L-gulonate; D-Glycerate 2-phosphate; Ferrioxamine-G; Formamide; Membrane LPS mixture; Salmochelin-SX; 2-Aminoethylphosphonate; Diacetyl C4H6O2; Isocitrate; Phosphoenolpyruvate; O-antigen-x20-core-oligosaccharide-lipid-A; Cellobiose; Residual-atoms-of-reaction-DMBZIDSYN; R R 2 3 Butanediol C4H10O2; Undecaprenyl diphosphate galactose-rhamnose-mannose-abequose-acetyl; 1,3-Propanediol; Ribitol; Benzoate; D-Arabitol; Salmochelin-S2; Iron; KO-KDO-LIPID A; 3 Hydroxyphenylacetic acid; 3 Nitrotyramine; Ferrioxamine-B-fe; 6 Aminopenicillanic acid; 4 Hydroxyphenylacetic acid; Penicillin G; 4-Hydroxyphenylacetate; Phenylacetic acid; Salicin; 4-Aminobenzoate; D Galactosamine; Raffinose; O6 antigen x4 core oligosaccharide lipid A; Cis-Aconitate; D Arabinose; Ferrioxamine-B; Tricarballylate; Trithionate; 4-Hydroxy-L-threonine; Ferrioxamine-E-fe; Ferrioxamine-E.
Boundary reactions, extracellular space, both ways: H2O; Potassium; Calcium; Cob(I)alamin; Chloride; CO2; Co2+; Copper; Magnesium; Manganese; Molybdate; Sodium; Ammonium; Nickel; O2; Phosphate; Selenate; Selenite; Sulfate; Fe2+; Tungstate; Iron (Fe3+); Zinc; D-Glucose; H+.
Boundary reactions, extracellular space, closed by default: Chitobiose.